# Epileptic drop attack
Organism: Homo sapiens
Source: DisGeNet, disease

Members (99):
ABAT, ABCC2, ACAT1, ACHE, ADORA2A, ADRA1B, AGT, ALAD, ALPL, APEX1, APOE, ATP7A, BCHE, BDNF, CAT, CCK, CDKL5, CHAT, CHRM1, CHRNA3, CHRNA4, CHRNA5, CHRNA7, CHRNB4, CLU, CNNM2, CNR1, CRH, CYP11A1, DRD1, DRD2, DRD3, FAAH, FGF2, FOS, FOXG1, GABRA5, GAD2, GAMT, GHRL, GNB3, GRIK1, HCN1, HTR1A, HTR1B, IDH2, IFNB1, IL1B, IL6, IMPA1
INS, KCNA2, KCNJ11, KCNQ2, LEP, LETM1, MECP2, MIB1, MPDZ, MT3, NGF, NGFR, NOS1, NOS2, NPY, NRP2, OPRK1, OPRM1, OXT, PAM, PDYN, PIGM, PLPPR1, PNKP, POLG, POMC, PRKCD, PTGS2, PVALB, RBFOX1, REST, SIGMAR1, SLC12A5, SLC17A7, SLC1A1, SLC2A1, SLC30A1, SLC6A1, SLC6A2, SLC8A1, SLC8A3, SOD2, SST, SSTR2, SYN2, TCF4, TRH, TSC1, TSC2